Pathway figure: Alpha-synuclein–mediated DNA damage, STING activation, and neuroinflammation in Parkinson’s disease
Paper: Alpha-synuclein–mediated DNA damage, STING activation, and neuroinflammation in Parkinson’s disease. David G. Standaert, et al. Proc Natl Acad Sci U S A. 2022 Apr 26;119(17):e2204058119. PMC9170025, F1

Caption: Proposed mechanism by which α-syn aggregates activate the cGAS/STING pathway. α-syn fibril accumulation in microglia results in double-stranded breaks (DSB) in genomic DNA. Misplaced self-DNA is sensed by cyclic GMP-AMP synthase (cGAS), producing 2′3′ cyclic GMP-AMP (cGAMP). cGAMP acts on STING dimers which recruit TANK-binding kinase 1 (TBK1) and promotes auto-phosphorylation. pTBK1 is then able to act on transcription factors that up-regulate type-1 interferon expression. Activation of this innate immune pathway in microglia leads to neurodegeneration in the substantia nigra.
